Organism: Xylella fastidiosa (strain Temecula1 / ATCC 700964)

Sub-pathway: 5-amino-1-(5-phospho-D-ribosyl)imidazole from N(2)-formyl-N(1)-(5-phospho-D-ribosyl)glycinamide
Step 1 of 2: Phosphoribosylformylglycinamidine synthase, gene purL (PD_0650), UniProt Q87DN2, EC 6.3.5.3
  N(2)-formyl-N(1)-(5-phospho-beta-D-ribosyl)glycinamide + L-glutamine + ATP + H2O = 2-formamido-N(1)-(5-O-phospho-beta-D-ribosyl)acetamidine + L-glutamate + ADP + phosphate + H(+) [RHEA:17129]
  Location: Cytoplasm
  Function: Phosphoribosylformylglycinamidine synthase involved in the purines biosynthetic pathway. Catalyzes the ATP-dependent conversion of formylglycinamide ribonucleotide (FGAR) and glutamine to yield formylglycinamidine ribonucleotide (FGAM) and glutamate.
  Evidence for the pathway: by sequence model
Step 2 of 2: Phosphoribosylformylglycinamidine cyclo-ligase, gene purM (PD_1564), UniProt Q87B94, EC 6.3.3.1
  2-formamido-N(1)-(5-O-phospho-beta-D-ribosyl)acetamidine + ATP = 5-amino-1-(5-phospho-beta-D-ribosyl)imidazole + ADP + phosphate + H(+) [RHEA:23032]
  Location: Cytoplasm
  Evidence for the pathway: by sequence model

Sub-pathway: 5-amino-1-(5-phospho-D-ribosyl)imidazole-4-carboxamide from 5-amino-1-(5-phospho-D-ribosyl)imidazole-4-carboxylate
Step 1 of 2: Phosphoribosylaminoimidazole-succinocarboxamide synthase, gene purC (PD_0166), UniProt Q87EX9, EC 6.3.2.6
  5-amino-1-(5-phospho-D-ribosyl)imidazole-4-carboxylate + L-aspartate + ATP = (2S)-2-[5-amino-1-(5-phospho-beta-D-ribosyl)imidazole-4-carboxamido]succinate + ADP + phosphate + 2 H(+) [RHEA:22628]
  Evidence for the pathway: by sequence model

Sub-pathway: 5-formamido-1-(5-phospho-D-ribosyl)imidazole-4-carboxamide from 5-amino-1-(5-phospho-D-ribosyl)imidazole-4-carboxamide (10-formyl THF route)
Step 1 of 1: Bifunctional purine biosynthesis protein PurH, gene purH (PD_0828), UniProt Q87D58, EC 2.1.2.3, 3.5.4.10
  (6R)-10-formyltetrahydrofolate + 5-amino-1-(5-phospho-beta-D-ribosyl)imidazole-4-carboxamide = 5-formamido-1-(5-phospho-D-ribosyl)imidazole-4-carboxamide + (6S)-5,6,7,8-tetrahydrofolate [RHEA:22192]
  IMP + H2O = 5-formamido-1-(5-phospho-D-ribosyl)imidazole-4-carboxamide [RHEA:18445]
  Evidence for the pathway: by sequence model

Sub-pathway: IMP from 5-formamido-1-(5-phospho-D-ribosyl)imidazole-4-carboxamide
Step 1 of 1: Bifunctional purine biosynthesis protein PurH, gene purH (PD_0828), UniProt Q87D58, EC 2.1.2.3, 3.5.4.10
  (6R)-10-formyltetrahydrofolate + 5-amino-1-(5-phospho-beta-D-ribosyl)imidazole-4-carboxamide = 5-formamido-1-(5-phospho-D-ribosyl)imidazole-4-carboxamide + (6S)-5,6,7,8-tetrahydrofolate [RHEA:22192]
  IMP + H2O = 5-formamido-1-(5-phospho-D-ribosyl)imidazole-4-carboxamide [RHEA:18445]
  Evidence for the pathway: by sequence model

Sub-pathway: N(1)-(5-phospho-D-ribosyl)glycinamide from 5-phospho-alpha-D-ribose 1-diphosphate
Step 2 of 2: Phosphoribosylamine--glycine ligase, gene purD (PD_0827), UniProt Q87D59, EC 6.3.4.13
  5-phospho-beta-D-ribosylamine + glycine + ATP = N(1)-(5-phospho-beta-D-ribosyl)glycinamide + ADP + phosphate + H(+) [RHEA:17453]
  Cofactors: Mg(2+), Mn(2+)
  Evidence for the pathway: by sequence model

Pathway: IMP biosynthesis via de novo pathway (purine metabolism) in Xylella fastidiosa (strain Temecula1 / ATCC 700964).
